# calcium/calmodulin-dependent protein kinase IV
KEGG ortholog K05869
Symbol: CAMK4
EC: 2.7.11.17

## Pathways
Calcium signaling pathway (map04020)
cAMP signaling pathway (map04024)
Longevity regulating pathway (map04211)
Apelin signaling pathway (map04371)
Osteoclast differentiation (map04380)
Long-term potentiation (map04720)
Neurotrophin signaling pathway (map04722)
Cholinergic synapse (map04725)
Oxytocin signaling pathway (map04921)
Aldosterone synthesis and secretion (map04925)
Amphetamine addiction (map05031)
Alcoholism (map05034)
Glioma (map05214)

## Functional classification
KEGG Orthology (KO) > Brite Hierarchies > Protein families: metabolism > Protein kinases
Enzymes > 2. Transferases > 2.7  Transferring phosphorus-containing groups > 2.7.11  Protein-serine/threonine kinases > 2.7.11.17  Ca2+/calmodulin-dependent protein kinase
Protein kinases > Serine/threonine kinases: CAMK group > CAMK1 family [OT]

## Genes in model organisms
Homo sapiens (human): CAMK4
Mus musculus (house mouse): Camk4
Rattus norvegicus (rat): Camk4
Danio rerio (zebrafish): si:ch73-60h1.1, camk4

## Cross-references
GO: 0004683

## References
Matthews RP et al. Calcium/calmodulin-dependent protein kinase types II and IV differentially regulate CREB-dependent gene expression. Mol Cell Biol 14:6107-16 (1994) PMID:8065343
Mosialos G et al. A Ca2+/calmodulin-dependent protein kinase, CaM kinase-Gr, expressed after transformation of primary human B lymphocytes by Epstein-Barr virus (EBV) is induced by the EBV oncogene LMP1. J Virol 68:1697-705 (1994) PMID:8107230
